7,8-dihydroneopterin triphosphate biosynthesis in Burkholderia vietnamiensis (strain G4 / LMG 22486) (Burkholderia cepacia (strain R1808))

Class: Cofactor biosynthesis

Sub-pathway: 7,8-dihydroneopterin triphosphate from GTP
Step 1 of 1: GTP cyclohydrolase FolE2, gene folE2 (Bcep1808_4258), UniProt A4JLT5, EC 3.5.4.16
  GTP + H2O = 7,8-dihydroneopterin 3'-triphosphate + formate + H(+) [RHEA:17473]
  Function: Converts GTP to 7,8-dihydroneopterin triphosphate.
  Evidence for the pathway: by sequence model
